Organism: Homo sapiens
Source: DisGeNet, disease

Members (6):
1. PAX8, SECISBP2, SLC16A2, THRA, THRB, TRHR

Category: Thyroid Hormone Resistance Syndrome